Candidate Homo sapiens genes, from OCR of the figure and alias matching: OFCC1, BMP8B, BMP8A, PRDX6, GPR162

Caption: Schematic representations of the reactions catalyzed by (A) AlnA and (B) AlnB.
Paper: Structural basis for C-ribosylation in the alnumycin A biosynthetic pathway. Terhi Oja, et al. Proc Natl Acad Sci U S A. 2013 Jan 22;110(4):1291-1296. PMC3557020, F5
Pathway figure: Schematic representations of the reactions catalyzed by (A) AlnA and (B) AlnB
